Klf15 (MGI:MGI:1929988)
GO-CAM causal activity model. Organism: Mus musculus.

Annotated activities:
- Klf15 has DNA binding [direct assay: PMID 12097321]
- Klf15 has DNA-binding transcription factor activity [direct assay: PMID 12097321]
- Klf15 acts causally upstream of or within regulation of gene expression (occurs in heart) [mutant phenotype: PMID 31582141]
- Klf15 acts causally upstream of or within intracellular glucose homeostasis [direct assay: PMID 12097321]
- Klf15 acts causally upstream of or within positive regulation of DNA-templated transcription [direct assay: PMID 12097321]
- Klf15 acts causally upstream of or within response to insulin [direct assay: PMID 12097321]
- Klf15 acts causally upstream of or within glial cell differentiation (occurs in spinal cord) [direct assay: PMID 19741146]
- Klf15 acts causally upstream of or within positive regulation of D-glucose import across plasma membrane [direct assay: PMID 12097321]
- Klf15 acts causally upstream of or within regulation of Wnt signaling pathway (occurs in heart) [mutant phenotype: PMID 31582141]
- Klf15 has protein binding; input Mef2a [physical interaction: PMID 12097321]
Other statements:
- Klf15 (located in nucleus (part of adipocyte)) [direct assay: PMID 12097321]